Functions of NFKB1 and NFKB2 in immune cell biology
Functions of NF-κB1 and NF-κB2 in immune cell biology. Sören Beinke, et al. Biochem J. 2004 Sep 1;382(Pt 2):393-409. PMC1133795, F4

Stimulation of the Toll pathway by fungi and Gram-positive bacteria induces Cactus phosphorylation by an unknown kinase, triggering Cactus degradation by the proteasome. This releases Dif and Dorsal NF-κB-like transcription factor to translocate into the nucleus and induce the expression of antimicrobial peptides directed against Gram-positive bacteria and fungi. The Imd pathway is activated by Gram-negative bacteria, which trigger a cell-membrane-bound peptidoglycan recognition protein, PGRP-LC. Downstream of this receptor, the Imd signalling pathway bifurcates. One branch triggers the activation of the Drosophila melanogaster (dm) IKK complex, via the MAP 3-kinase dTAK1, which then directly phosphorylates Relish. The other branch regulates the activation of Dredd caspase. This directly cleaves phosphorylated Relish, generating the N-terminal transcription factor fragment (Rel-68) that translocates into the nucleus and induces the expression of antimicrobial peptides directed against Gram-negative bacteria. The IκB-like C-terminal fragment, Rel-49, remains in the cytoplasm, but does not prevent nuclear translocation of Rel-68. Imd is an adapter protein, containing a DD, which is required for activation of both the IKK and Dredd branches. ANK, ankyrin repeat region.

Candidate Drosophila melanogaster genes, from OCR of the figure and alias matching: imd, md, Dif, Dredd, PGRP-LC
